Causal activity model. Organism: Mus musculus.

1. activity of Fcgbp [PMID 34126068]
   occurs in: endoplasmic reticulum [PMID 34126068]

2. activity of Fcgbp [PMID 34126068]
   occurs in: serum [PMID 34126068]

Gene products: Fcgbp

Model: Fcgbp mouse PMID:34126068